Reaction catalysed:
- (S)-dihydroorotate + NAD(+) = orotate + NADH + H(+)
Rhea reactions: (S)-dihydroorotate + NAD(+) = orotate + NADH + H(+) (RHEA:13513)
Cofactors recorded on its proteins: FMN (98)
Pathways recorded on its proteins:
- Pyrimidine metabolism; UMP biosynthesis via de novo pathway; orotate from (S)-dihydroorotate (NAD(+) route) (98)

Swiss-Prot proteins (98 in 98 organisms):
- Alkaliphilus metalliredigens (strain QYMF): pyrD (A6TVS0)
- Alkaliphilus oremlandii (strain OhILAs) (Clostridium oremlandii (strain OhILAs)): pyrD (A8MIU4)
- Anoxybacillus flavithermus (strain DSM 21510 / WK1): pyrD (B7GFA1)
- Archaeoglobus fulgidus (strain ATCC 49558 / DSM 4304 / JCM 9628 / NBRC 100126 / VC-16): pyrD (O29513)
- Azobacteroides pseudotrichonymphae genomovar. CFP2: pyrD (B6YRL9)
- Bacillus anthracis: pyrD (Q81WF4)
- Bacillus anthracis (strain A0248): pyrD (C3P654)
- Bacillus anthracis (strain CDC 684 / NRRL 3495): pyrD (C3L742)
- Bacillus caldolyticus: pyrD (P46539)
- Bacillus cereus (strain 03BB102): pyrD (C1EPP8)
- Bacillus cereus (strain AH187): pyrD (B7HLL8)
- Bacillus cereus (strain AH820): pyrD (B7JJX1)
- Bacillus cereus (strain ATCC 10987 / NRS 248): pyrD (Q732I5)
- Bacillus cereus (strain ATCC 14579 / DSM 31 / CCUG 7414 / JCM 2152 / NBRC 15305 / NCIMB 9373 / NCTC 2599 / NRRL B-3711): pyrD (Q819S5)
- Bacillus cereus (strain B4264): pyrD (B7H6M0)
- Bacillus cereus (strain G9842): pyrD (B7IUP4)
- Bacillus cereus (strain Q1): pyrD (B9IVW1)
- Bacillus cereus (strain ZK / E33L): pyrD (Q636E2)
- Bacillus cytotoxicus (strain DSM 22905 / CIP 110041 / 391-98 / NVH 391-98): pyrD (A7GRK9)
- Bacillus mycoides (strain KBAB4) (Bacillus weihenstephanensis): pyrD (A9VTC4)
- Bacillus pumilus (strain SAFR-032): pyrD (A8FD19)
- Bacillus subtilis (strain 168): pyrD (P25996)
- Bacillus thuringiensis (strain Al Hakam): pyrD (A0RHQ6)
- Bacillus thuringiensis subsp. konkukian (strain 97-27): pyrD (Q6HET0)
- Bacillus velezensis (strain DSM 23117 / BGSC 10A6 / LMG 26770 / FZB42) (Bacillus amyloliquefaciens subsp. plantarum): pyrD (A7Z4H4)
- Bacteroides fragilis (strain ATCC 25285 / DSM 2151 / CCUG 4856 / JCM 11019 / LMG 10263 / NCTC 9343 / Onslow / VPI 2553 / EN-2): pyrD (Q5LCI2)
- Bacteroides fragilis (strain YCH46): pyrD (Q64TN0)
- Bacteroides thetaiotaomicron (strain ATCC 29148 / DSM 2079 / JCM 5827 / CCUG 10774 / NCTC 10582 / VPI-5482 / E50): pyrD (Q8A9C3)
- Brachyspira hyodysenteriae (strain ATCC 49526 / WA1): pyrD (C0QYH6)
- Caldanaerobacter subterraneus subsp. tengcongensis (strain DSM 15242 / JCM 11007 / NBRC 100824 / MB4) (Thermoanaerobacter tengcongensis): pyrD (Q8R9R7)
- Caldicellulosiruptor bescii (strain ATCC BAA-1888 / DSM 6725 / KCTC 15123 / Z-1320) (Anaerocellum thermophilum): pyrD (B9MS26)
- Caldicellulosiruptor saccharolyticus (strain ATCC 43494 / DSM 8903 / Tp8T 6331): pyrD (A4XKT6)
- Carboxydothermus hydrogenoformans (strain ATCC BAA-161 / DSM 6008 / Z-2901): pyrD (Q3AC05)
- Citrifermentans bemidjiense (strain ATCC BAA-1014 / DSM 16622 / JCM 12645 / Bem) (Geobacter bemidjiensis): pyrD (B5EFU4)
- Clostridioides difficile (strain 630) (Peptoclostridium difficile): pyrD (Q18CS6)
- Cutibacterium acnes (strain DSM 16379 / KPA171202) (Propionibacterium acnes): pyrD (Q6A912)
- Desulforamulus reducens (strain ATCC BAA-1160 / DSM 100696 / MI-1) (Desulfotomaculum reducens): pyrD (A4J560)
- Desulforudis audaxviator (strain MP104C): pyrD (B1I4M6)
- Endomicrobium trichonymphae: pyrD (B1GYY3)
- Enterococcus faecalis (strain ATCC 47077 / OG1RF): pyrDB (F2MMN9)
- Enterococcus faecalis (strain ATCC 700802 / V583): pyrDB (P0DH74)
- Exiguobacterium artemiae (strain DSM 17290 / CCUG 55495 / CIP 109462 / JCM 13490 / 255-15) (Exiguobacterium sibiricum): pyrD (B1YIR7)
- Fusobacterium nucleatum subsp. nucleatum (strain ATCC 25586 / DSM 15643 / BCRC 10681 / CIP 101130 / JCM 8532 / KCTC 2640 / LMG 13131 / VPI 4355): pyrD (Q8RG85)
- Geobacillus kaustophilus (strain HTA426): pyrD (Q5L0U1)
- Geobacillus sp. (strain WCH70): pyrD (C5D8Q2)
- Geobacillus thermodenitrificans (strain NG80-2): pyrD (A4IM35)
- Geobacter metallireducens (strain ATCC 53774 / DSM 7210 / GS-15): pyrD (Q39UK4)
- Geobacter sp. (strain M21): pyrD (C6E6N2)
- Geobacter sulfurreducens (strain ATCC 51573 / DSM 12127 / PCA): pyrD (Q74CB9)
- Geotalea daltonii (strain DSM 22248 / JCM 15807 / FRC-32) (Geobacter daltonii): pyrD (B9M211)
- Geotalea uraniireducens (strain Rf4) (Geobacter uraniireducens): pyrD (A5G3H0)
- Halalkalibacterium halodurans (strain ATCC BAA-125 / DSM 18197 / FERM 7344 / JCM 9153 / C-125) (Bacillus halodurans): pyrD (Q9K9W1)
- Heliobacterium modesticaldum (strain ATCC 51547 / Ice1): pyrD (B0TGQ8)
- Lachnoclostridium phytofermentans (strain ATCC 700394 / DSM 18823 / ISDg) (Clostridium phytofermentans): pyrD (A9KKR5)
- Lactococcus lactis subsp. cremoris (strain MG1363): pyrDB (P54322)
- Lactococcus lactis subsp. lactis (strain IL1403) (Streptococcus lactis): pyrDB (Q9CFW8)
- Latilactobacillus sakei subsp. sakei (strain 23K) (Lactobacillus sakei subsp. sakei): pyrD (Q38X22)
- Listeria innocua serovar 6a (strain ATCC BAA-680 / CLIP 11262): pyrD (Q92AH5)
- Listeria monocytogenes serotype 4a (strain HCC23): pyrD (B8DDR9)
- Listeria monocytogenes serotype 4b (strain CLIP80459): pyrD (C1KWD2)
- Listeria monocytogenes serotype 4b (strain F2365): pyrD (Q71YI3)
- Listeria monocytogenes serovar 1/2a (strain ATCC BAA-679 / EGD-e): pyrD (Q8Y667)
- Listeria welshimeri serovar 6b (strain ATCC 35897 / DSM 20650 / CCUG 15529 / CIP 8149 / NCTC 11857 / SLCC 5334 / V8): pyrD (A0AJT8)
- Malacoplasma penetrans (strain HF-2) (Mycoplasma penetrans): pyrD (Q8EUY2)
- Maridesulfovibrio salexigens (strain ATCC 14822 / DSM 2638 / NCIMB 8403 / VKM B-1763) (Desulfovibrio salexigens): pyrD (C6BW12)
- Methanocaldococcus jannaschii (strain ATCC 43067 / DSM 2661 / JAL-1 / JCM 10045 / NBRC 100440) (Methanococcus jannaschii): pyrD (Q58070)
- Methanocella arvoryzae (strain DSM 22066 / NBRC 105507 / MRE50): pyrD (Q0W8E1)
- Methanopyrus kandleri (strain AV19 / DSM 6324 / JCM 9639 / NBRC 100938): pyrD (Q8TXU6)
- Methanosarcina acetivorans (strain ATCC 35395 / DSM 2834 / JCM 12185 / C2A): pyrD (Q8TT55)
- Methanosarcina mazei (strain ATCC BAA-159 / DSM 3647 / Goe1 / Go1 / JCM 11833 / OCM 88) (Methanosarcina frisia): pyrD (Q8PW56)
- Methanothermobacter thermautotrophicus (strain ATCC 29096 / DSM 1053 / JCM 10044 / NBRC 100330 / Delta H) (Methanobacterium thermoautotrophicum): pyrD (O27281)
- Natranaerobius thermophilus (strain ATCC BAA-1301 / DSM 18059 / JW/NM-WN-LF): pyrD (B2A2U4)
- Oceanobacillus iheyensis (strain DSM 14371 / CIP 107618 / JCM 11309 / KCTC 3954 / HTE831): pyrD (Q8CWG1)
- Parabacteroides distasonis (strain ATCC 8503 / DSM 20701 / CIP 104284 / JCM 5825 / NCTC 11152): pyrD (A6LB11)
- Pelobacter propionicus (strain DSM 2379 / NBRC 103807 / OttBd1): pyrD (A1ASB3)
- Petrotoga mobilis (strain DSM 10674 / SJ95): pyrD (A9BJH4)
- Phocaeicola vulgatus (strain ATCC 8482 / DSM 1447 / JCM 5826 / CCUG 4940 / NBRC 14291 / NCTC 11154) (Bacteroides vulgatus): pyrD (A6L5H1)
- Porphyromonas gingivalis (strain ATCC BAA-308 / W83): pyrD (Q7MVJ6)
- Pyrococcus abyssi (strain GE5 / Orsay): pyrD (Q9V0Y6)
- Pyrococcus furiosus (strain ATCC 43587 / DSM 3638 / JCM 8422 / Vc1): pyrD (Q8U0P6)
- Pyrococcus horikoshii (strain ATCC 700860 / DSM 12428 / JCM 9974 / NBRC 100139 / OT-3): pyrD (O59185)
- Saccharolobus solfataricus (strain ATCC 35092 / DSM 1617 / JCM 11322 / P2) (Sulfolobus solfataricus): pyrD (Q9UX04)
- Shouchella clausii (strain KSM-K16) (Alkalihalobacillus clausii): pyrD (Q5WFJ4)
- Solidesulfovibrio magneticus (strain ATCC 700980 / DSM 13731 / RS-1) (Desulfovibrio magneticus): pyrD (C4XPD6)
- Staphylococcus carnosus (strain TM300): pyrD (B9DPN4)
- Streptococcus pneumoniae (strain ATCC BAA-255 / R6): pyrDB (Q8DQ37)
- Streptococcus pneumoniae serotype 4 (strain ATCC BAA-334 / TIGR4): pyrDB (Q97R65)
- Sulfolobus acidocaldarius (strain ATCC 33909 / DSM 639 / JCM 8929 / NBRC 15157 / NCIMB 11770): pyrD (O08358)
- Syntrophomonas wolfei subsp. wolfei (strain DSM 2245B / Goettingen): pyrD (Q0AXG6)
- Thermoanaerobacter pseudethanolicus (strain ATCC 33223 / 39E) (Clostridium thermohydrosulfuricum): pyrD (B0KA32)
- Thermoanaerobacter sp. (strain X514): pyrD (B0K2E5)
- Thermococcus kodakarensis (strain ATCC BAA-918 / JCM 12380 / KOD1) (Pyrococcus kodakaraensis (strain KOD1)): pyrD (Q5JHR7)
- Thermodesulfovibrio yellowstonii (strain ATCC 51303 / DSM 11347 / YP87): pyrD (B5YJH1)
- Thermoplasma acidophilum (strain ATCC 25905 / DSM 1728 / JCM 9062 / NBRC 15155 / AMRC-C165): pyrD (Q9HL35)
- Thermoplasma volcanium (strain ATCC 51530 / DSM 4299 / JCM 9571 / NBRC 15438 / GSS1): pyrD (Q979G6)
- Thermotoga maritima (strain ATCC 43589 / DSM 3109 / JCM 10099 / NBRC 100826 / MSB8): pyrD (Q9WYG8)
- Thermotoga petrophila (strain ATCC BAA-488 / DSM 13995 / JCM 10881 / RKU-1): pyrD (A5IK84)
- Trichlorobacter lovleyi (strain ATCC BAA-1151 / DSM 17278 / SZ) (Geobacter lovleyi): pyrD (B3E4T4)

This is EC 1.3.1.14, dihydroorotate dehydrogenase (NAD(+)).
Other names: DHOD; DHODase; DHOdehase; dihydroorotate oxidase; orotate reductase (NADH); orotate reductase (NADH2)
Class: Oxidoreductases (EC 1.-.-.-) > Acting on the CH-CH group of donors (EC 1.3.-.-) > With NAD(+) or NADP(+) as acceptor (EC 1.3.1.-)
Comments:
- The enzyme consists of two subunits, an FMN binding catalytic subunit and a FAD and iron-sulfur binding electron transfer subunit.
- The reaction, which takes place in the cytosol, is the only redox reaction in the de-novo biosynthesis of pyrimidine nucleotides.
- Other class 1 dihydroorotate dehydrogenases use either fumarate (EC 1.3.98.1) or NADP(+) (EC 1.3.1.15) as electron acceptor.
- The membrane bound class 2 dihydroorotate dehydrogenase (EC 1.3.5.2) uses quinone as electron acceptor.
